L-Glutamine
Organism: Mus musculus

Receptors in cell-cell communication lists:
1. Gprc6a (G protein-coupled receptor family C group 6 member A): listed by MEBOCOST; metabolite receptor
2. Slc1a5 (Neutral amino acid transporter B(0)): listed by MEBOCOST; metabolite transporter; PMID 31535081, 30452920, 33953707, 34525179, 27154413, 25683269, 31881361, 28798141, 28507054, 25337245, 23213057, 32438035, 30025811, 33632871, 30935948, 33505538, 32422185, 30470977, 30671766, 25759021, 32747796, 31150647, 34054543, 31668020, 29208682, 32996252, 29542325, 30541099, 30071532, 34075790, 31866442, 26724577, 27055152, 33457003, 29337138, 32021249
3. Slc38a1 (Sodium-coupled neutral amino acid symporter 1): listed by MEBOCOST; metabolite transporter; PMID 26724577
4. Slc38a2 (Sodium-coupled neutral amino acid symporter 2): listed by MEBOCOST; metabolite transporter; PMID 32996252, 25759021, 26724577
5. Slc38a3 (Sodium-coupled neutral amino acid transporter 3): listed by MEBOCOST; metabolite transporter; PMID 26724577
6. Slc38a5 (Sodium-coupled neutral amino acid transporter 5): listed by MEBOCOST; metabolite transporter; PMID 26724577
7. Slc38a7 (Sodium-coupled neutral amino acid transporter 7): listed by MEBOCOST; metabolite transporter; PMID 26724577
8. Slc38a8 (Solute carrier family 38 member 8): listed by MEBOCOST; metabolite transporter; PMID 26724577
9. Slc3a2 (Amino acid transporter heavy chain SLC3A2): listed by MEBOCOST; metabolite transporter; PMID 33953707, 30671766
10. Slc43a1 (Large neutral amino acids transporter small subunit 3): listed by MEBOCOST; metabolite transporter
11. Slc6a14 (Sodium- and chloride-dependent neutral and basic amino acid transporter B(0+)): listed by MEBOCOST; metabolite transporter; PMID 26724577
12. Slc6a19 (Sodium-dependent neutral amino acid transporter B(0)AT1): listed by MEBOCOST; metabolite transporter; PMID 26724577
13. Slc7a5 (Large neutral amino acids transporter small subunit 1): listed by MEBOCOST; metabolite transporter; PMID 33953707, 30671766, 26724577, 33505538
14. Slc7a6 (Y+L amino acid transporter 2): listed by MEBOCOST; metabolite transporter; PMID 26724577
15. Slc7a7 (Y+L amino acid transporter 1): listed by MEBOCOST; metabolite transporter; PMID 26724577